# Wiskott-Aldrich Syndrome
Organism: Homo sapiens
Source: DisGeNet, disease

Members (2):
1. WAS, WIPF1